Acyl-CoA mutase-dependent synthesis route for biotechnological production of 2-hydroxyisobutyric acid (2-HIBA) using the polyhydroxybutyrate (PHB) pathway and chemical conversion into poly-methyl methacrylate
Production of 2-Hydroxyisobutyric Acid from Methanol by Methylobacterium extorquens AM1 Expressing (R)-3-Hydroxybutyryl Coenzyme A-Isomerizing Enzymes. Maria-Teresa Rohde, et al. Appl Environ Microbiol. 2017 Feb 1;83(3):e02622-16. PMC5244315, FIG 1

Acyl-CoA mutase-dependent synthesis route for biotechnological production of 2-hydroxyisobutyric acid (2-HIBA) using the polyhydroxybutyrate (PHB) pathway and chemical conversion into poly-methyl methacrylate. PhaA, beta-ketothiolase; PhaB, acetoacetyl-CoA reductase; PhaC, PHB synthase.
